1-deoxy-D-xylulose 5-phosphate biosynthesis in Xylella fastidiosa (strain 9a5c)

Class: Metabolic intermediate biosynthesis

Sub-pathway: 1-deoxy-D-xylulose 5-phosphate from D-glyceraldehyde 3-phosphate and pyruvate
Step 1 of 1: 1-deoxy-D-xylulose-5-phosphate synthase, gene dxs (XF_2249), UniProt Q9PB95, EC 2.2.1.7
  D-glyceraldehyde 3-phosphate + pyruvate + H(+) = 1-deoxy-D-xylulose 5-phosphate + CO2 [RHEA:12605]
  Cofactors: Mg(2+), thiamine diphosphate
  Evidence for the pathway: by sequence model
